HpdR - Chloroflexia
Chloroflexia, RegPrecise 3

Biological process: Tyrosine degradation
Regulator family: TrmB
Regulator type: Transcription factor
Regulation mode: repressor
Genomes: Herpetosiphon aurantiacus ATCC 23779 (2 genes); Chloroflexus aggregans DSM 9485 (2 genes); Chloroflexus sp. Y-400-fl (2 genes)
Most common sites: CACCACTAGGCAGTGGTG, CACCACTGATAAGTGGTA, CACCACTGATAAGTGGTG

Regulated gene orthologs, most conserved first:
- hpdR (Predicted transcriptional regulator of tyrosine catabolism, TrmB family): 3 of 3 genomes (Haur_2763, Cagg_2745, Chy400_0871)
- hpd (4-hydroxyphenylpyruvate dioxygenase (EC 1.13.11.27)): 3 of 3 genomes (Haur_2764, Cagg_2744, Chy400_0872)
